Reaction: (R)-lipoate [side 1] + H(+) [side 1] + 2 Na(+) [side 1] + ADP [side 1] + phosphate [side 1] = (R)-lipoate [side 2] + 2 Na(+) [side 2] + ATP [side 1] + H2O [side 1]
Mass and charge balanced. Transport between compartments.
Compounds:
- (R)-lipoate (MNXM1371179; chebi:83088), C8H13O2S2, charge -1, SMILES O=C([O-])CCCC[C@@H]1CCSS1
- H(+) (MNXM1; mnx:PROTON), H, charge 1, SMILES [H+]
- Na(+) (MNXM27; chebi:29101), Na, charge 1, SMILES [Na+]
- ADP (MNXM40333; chebi:456216), C10H12N5O10P2, charge -3, SMILES NC1=NC=NC2=C1N=CN2[C@@H]1O[C@H](COP(=O)([O-])OP(=O)([O-])[O-])[C@@H](O)[C@H]1O
- phosphate (MNXM9; chebi:43474), HO4P, charge -2, SMILES [H]OP(=O)([O-])[O-]
- ATP (MNXM3; chebi:30616), C10H12N5O13P3, charge -4, SMILES NC1=NC=NC2=C1N=CN2[C@@H]1O[C@H](COP(=O)([O-])OP(=O)([O-])OP(=O)([O-])[O-])[C@@H](O)[C@H]1O
- H2O (WATER; mnx:WATER), H2O, charge 0, SMILES [H]O[H]

The same reaction in each source database:
- BiGG: ADP C10H12N5O10P2 [cytosol] + H+ [cytosol] + Lipoate [cytosol] + 2 Sodium [cytosol] + Phosphate [cytosol] = ATP C10H12N5O13P3 [cytosol] + H2O H2O [cytosol] + Lipoate [extracellular] + 2 Sodium [extracellular]

Names: Lipoate transport via sodium symport

Source identifiers: BiGG LIPOti
MetaNetX MNXR101093
